Integrated therapeutic strategies targeting the PCD network
Cross-talk among novel programmed cell death pathways: a decisive network in renal ischemia-reperfusion injury. Yalin Lou, et al. Front Immunol. 2026 Jun 18;17(NA). PMC13322891, F3

Integrated therapeutic strategies targeting the PCD network. Node-Specific Inhibitors. These inhibitors target key molecules of single pathways, including NLRP3, GPX4 and RIPK1. They represent the strategy with the broadest current research foundation and the most concentrated body of evidence. Multi-Target and Network Modulation Approaches. This core direction for transitioning to systemic intervention primarily includes upstream defense activation, for example Nrf2 activators, multi‑target drugs or combination therapies, such as dual‑pathway inhibitors, and shared stressor modulation, for instance mitochondrial protectors. This area is a key growth field for breaking through the current efficacy bottleneck. Emerging Biotherapies and Agents. This encompasses biological agents based on exosomes, nucleic acid drugs, cell therapies, multi-effective natural products and the repurposing of existing clinical drugs. This represents the most forward-looking exploratory field. These approaches focus on systemic regulation and intelligent delivery, providing new dimensions for future therapies

Text mining of the figure suggests these Homo sapiens genes: NLRP3, GSDMD, GPX4, ASCL4, RIPK1
